Reactions of a pathway with the enzymes measured for them
1. NADP+ + Reduced FMN <-> H+ + NADPH + Riboflavin-5-phosphate
   With NAD(+) or NADP(+) as acceptor (EC 1.5.1): Escherichia coli hpaC (Q57501)
   flavin reductase (NADPH) (EC 1.5.1.30): Bacillus subtilis azr (O07529); Homo sapiens BLVRB (P30043)
   FMN reductase (NADPH) (EC 1.5.1.38): Bacillus subtilis nfrA1 (P39605); Vibrio harveyi frp (Q56691)
   FMN reductase [NAD(P)H] (EC 1.5.1.39): Bacillus subtilis nfrA2 (P94424)
   inhibitors (-): Cibacron Marine; Lumichrome; Mesobiliverdin-XIIIalpha
2. NAD+ + Reduced FMN <-> NADH + H+ + Riboflavin-5-phosphate
   FMN reductase [NAD(P)H] (EC 1.5.1.39): Bacillus subtilis nfrA2 (P94424); Paracoccus denitrificans ferA (P84468)
   With NAD(+) or NADP(+) as acceptor (EC 1.5.1): Escherichia coli hpaC (Q57501); Thermus thermophilus
   With NADH or NADPH as one donor, and incorporation of one atom of oxygen (EC 1.14.13): Pseudomonas sp. O50215
   flavin reductase (NADPH) (EC 1.5.1.30): Bacillus subtilis azr (O07529)
   phenol 2-monooxygenase (EC 1.14.13.7): Bacillus thermoglucosidasius pheA2 (Q9LAG2)
   flavin reductase (NADH) (EC 1.5.1.36): Acinetobacter baylyi tgnA (Q6F9F5)
3. D-Glucose 1-phosphate + Riboflavin <-> D-Glucose + Riboflavin-5-phosphate
4. alpha-D-Glucose 1-phosphate + Riboflavin <-> D-Glucose + Riboflavin-5-phosphate
5. Nicotinate D-ribonucleotide + Dimethylbenzimidazole <-> Nicotinate + N1-(5-Phospho-alpha-D-ribosyl)-5,6-dimethylbenzimidazole
   nicotinate-nucleotide---dimethylbenzimidazole phosphoribosyltransferase (EC 2.4.2.21): Pseudomonas denitrificans cobU (P29935)
6. Dimethylbenzimidazole <-> Riboflavin
7. D-Ribulose 5-phosphate <-> Formate + 3,4-Dihydroxy-2-butanone 4-phosphate
   3,4-dihydroxy-2-butanone-4-phosphate synthase (EC 4.1.99.12): Candida albicans RIB3 (Q5A3V6); Methanocaldococcus jannaschii ribB (Q60364)
8. ATP + Riboflavin-5-phosphate <-> Diphosphate + FAD
   FAD synthetase (EC 2.7.7.2): Homo sapiens FLAD1 (Q8NFF5); Methanocaldococcus jannaschii; Rattus norvegicus
   cofactors: Mg2+
9. H2O + Riboflavin-5-phosphate <-> Phosphate + Riboflavin
   acid phosphatase (EC 3.1.3.2): Arabidopsis thaliana FHY (Q84MD8)
   5-amino-6-(5-phospho-D-ribitylamino)uracil phosphatase (EC 3.1.3.104): Bacillus subtilis ycsE (P42962), yxeH (P54947), yitU (P70947), ywtE (P96741), ykrA (Q45494)
   pseudouridine 5'-phosphatase (EC 3.1.3.96): Homo sapiens PUDP (Q08623)
   activators (+): Mg2+
   cofactors: Mg2+
10. H2O + N1-(5-Phospho-alpha-D-ribosyl)-5,6-dimethylbenzimidazole <-> Phosphate + alpha-Ribazole
11. H+ + NADPH + Riboflavin <-> NADP+ + Reduced riboflavin
   flavin reductase (NADPH) (EC 1.5.1.30): Homo sapiens BLVRB (P30043)
12. NADH + H+ + Riboflavin <-> NAD+ + Reduced riboflavin
   With NADH or NADPH as one donor, and incorporation of one atom of oxygen (EC 1.14.13): Pseudomonas sp. O50215
   phenol 2-monooxygenase (EC 1.14.13.7): Bacillus thermoglucosidasius pheA2 (Q9LAG2)
   With NAD(+) or NADP(+) as acceptor (EC 1.5.1): Escherichia coli
13. H2O + Riboflavin <-> Lumichrome + Ribitol
14. ATP + Riboflavin <-> ADP + Riboflavin-5-phosphate
   riboflavin kinase (EC 2.7.1.26): Arabidopsis thaliana FHY (Q84MD8)
   cofactors: Mg2+
15. 4-(1-D-Ribitylamino)-5-amino-2,6-dihydroxypyrimidine + 3,4-Dihydroxy-2-butanone 4-phosphate <-> Phosphate + 2 H2O + 6,7-Dimethyl-8-(1-D-ribityl)lumazine
   6,7-dimethyl-8-ribityllumazine synthase (EC 2.5.1.78): Aquifex aeolicus ribH (O66529); Escherichia coli ribE (P61714); Methanocaldococcus jannaschii ribH (Q57751); Saccharomyces cerevisiae RIB4 (P50861); Schizosaccharomyces pombe rib4 (Q9UUB1)
   inhibitors (-): Riboflavin
16. Phosphate + 6,7-Dimethyl-8-(1-D-ribityl)lumazine <-> D-Ribose 5-phosphate + 5-Amino-6-(5'-phosphoribitylamino)uracil
17. 2 6,7-Dimethyl-8-(1-D-ribityl)lumazine <-> Riboflavin + 4-(1-D-Ribitylamino)-5-amino-2,6-dihydroxypyrimidine
   riboflavin synthase (EC 2.5.1.9): Bacillus subtilis ribH (P11998); Escherichia coli ribC (P0AFU8)
   inhibitors (-): Pyrimido(5,4-g)pteridine
18. 1,4-Benzoquinone + 6,7-Dimethyl-8-(1-D-ribityl)lumazine <-> Hydroquinone + 7-Hydroxy-6-methyl-8-ribityl lumazine
19. NADP+ + 5-Amino-6-(5'-phosphoribitylamino)uracil <-> H+ + NADPH + 5-Amino-6-(5'-phosphoribosylamino)uracil
   5-amino-6-(5-phosphoribosylamino)uracil reductase (EC 1.1.1.193): Escherichia coli ribD (P25539)
   inhibitors (-): Isoniazid-NADP
   cofactors: Zn2+
20. H2O + 5-Amino-6-(5'-phosphoribitylamino)uracil <-> Phosphate + 4-(1-D-Ribitylamino)-5-amino-2,6-dihydroxypyrimidine
   5-amino-6-(5-phospho-D-ribitylamino)uracil phosphatase (EC 3.1.3.104): Bacillus subtilis yfnB (O06480), ntdB (O07565), ycsE (P42962), yxeH (P54947), yitU (P70947), ywtE (P96741)
   activators (+): Ba2+; Ca2+; Cd2+; Cu2+; Fe2+; Mg2+; Mn2+; Ni2+; Zn2+
21. O2 + 2 Hydroquinone <-> 2 H2O + 2 1,4-Benzoquinone
   laccase (EC 1.10.3.2): Bacillus licheniformis
   cofactors: Cu2+
22. H+ + NADPH + FAD <-> NADP+ + FADH2
   With NAD(+) or NADP(+) as acceptor (EC 1.5.1): Escherichia coli hpaC (Q57501)
   phenol 2-monooxygenase (EC 1.14.13.7): Bacillus thermoglucosidasius pheA2 (Q9LAG2)
   flavin reductase (NADPH) (EC 1.5.1.30): Homo sapiens BLVRB (P30043)
23. NADH + H+ + FAD <-> NAD+ + FADH2
   NADH dehydrogenase (EC 1.6.99.3): Thermus thermophilus TT_C0057 (Q72LK2); Treponema hyodysenteriae
   With NAD(+) or NADP(+) as acceptor (EC 1.5.1): Escherichia coli hmp (P24232); Thermus thermophilus TTHA0961 (Q5SJP7)
   With NADH or NADPH as one donor, and incorporation of one atom of oxygen (EC 1.14.13): Pseudomonas sp. O50215
   FAD reductase (NADH) (EC 1.5.1.37): Burkholderia cepacia tftC (O87008); Cupriavidus necator hmp (P39662); Escherichia coli hmp (P24232); Saccharomyces cerevisiae YHB1 (P39676)
   With NAD(+) or NADP(+) as acceptor (EC 1.1.1): Homo sapiens AIFM1 (O95831)
   phenol 2-monooxygenase (EC 1.14.13.7): Bacillus thermoglucosidasius pheA2 (Q9LAG2)
   flavin reductase (NADH) (EC 1.5.1.36): Acinetobacter baylyi tgnA (Q6F9F5)
   cofactors: Heme
24. H2O + 2,5-Diamino-6-hydroxy-4-(5'-phosphoribosylamino)-pyrimidine <-> NH3 + 5-Amino-6-(5'-phosphoribosylamino)uracil
   diaminohydroxyphosphoribosylaminopyrimidine deaminase (EC 3.5.4.26): Escherichia coli ribD (P25539)
   cofactors: Zn2+
25. 3 H2O + GTP <-> 2 Phosphate + 2-Amino-5-formylamino-6-(5-phosphoribosylamino)pyrimidin-4(3H)-one
26. 3 H2O + GTP <-> Diphosphate + Formate + 2,5-Diamino-6-hydroxy-4-(5'-phosphoribosylamino)-pyrimidine
   GTP cyclohydrolase II (EC 3.5.4.25): Escherichia coli ribA (P0A7I7)
   cofactors: Mg2+
27. H2O + FAD <-> AMP + Riboflavin-5-phosphate
   FAD diphosphatase (EC 3.6.1.18): Arabidopsis thaliana NUDT23 (P93740); Rattus norvegicus
   cofactors: Mg2+

Pathway: Riboflavin metabolism (SABIO-RK).